TSGA10 (testis specific, 10)
Signalling relations curated in SPIKE. Organism: Homo sapiens.

- Interacts with: TRIM29 (IP) [PMID 16189514]; HIF1A [PMID 16777103]